Inductive Materials for Regenerative Engineering
Inductive Materials for Regenerative Engineering. F.S. Hosseini, et al. J Dent Res. 2021 Sep;100(10):1011-1019. PMC8504858, F2

Bone homeostasis regulatory pathways. (A) Bone morphogenic protein signaling pathway. (B) Wnt signaling pathway. (C) Notch signaling pathway. (D) Hedgehog signaling pathway.

Text mining of the figure suggests these Homo sapiens genes: SMAD4, SMAD5, SMAD1, SMAD6, SOST, RUNX2, GSK3B, CTNNB1, APC, ADAM10, SMO, SUFU
